fullerene C60
Mus musculus, Comparative Toxicogenomics Database, MeSH C069837

Fullerene C60 results in increased expression of mRNA:
- H2-Eb1, H2-T23, Mmp11, Mmp2, Mmp3, Slpi, Sod1, Timp1 (PMID 20064541)

Fullerene C60 results in increased secretion of protein:
- Ifng, Il10, Il2, Il6, Tnf (PMID 20064541)
- Hmgb1 (PMID 31504961)

Fullerene C60 results in decreased expression of mRNA:
- Timp2 (PMID 31504961)

Interactions in context:
- [fullerene C60 results in increased secretion of HMGB1 protein] which results in increased expression of and results in increased activity of AGER protein (PMID 31504961)
- [[fullerene C60 results in increased secretion of HMGB1 protein] which results in increased expression of and results in increased activity of AGER protein] which results in increased expression of RAC1 protein (PMID 31504961)
- fullerene C60 inhibits the reaction [ALB protein modified form results in increased expression of IL6 protein] (PMID 19376187)
- fullerene C60 promotes the reaction [ALB protein modified form results in increased expression of TNF protein] (PMID 19376187)
- 2',3'-dialdehyde ATP inhibits the reaction [fullerene C60 results in increased secretion of HMGB1 protein] (PMID 31504961)
- Adenosine Triphosphate promotes the reaction [fullerene C60 results in increased secretion of HMGB1 protein] (PMID 31504961)
- fullerene C60 results in increased localization of and results in increased secretion of HMGB1 protein (PMID 31504961)
- P2RX7 protein affects the reaction [fullerene C60 results in increased secretion of HMGB1 protein] (PMID 31504961)

Effects on cell and tissue processes:
- fullerene C60 results in increased positive regulation of actin cytoskeleton reorganization, in RAW 264.7 Cells (PMID 31504961)
- fullerene C60 results in increased positive regulation of cell migration, in RAW 264.7 Cells, A549 Cells (PMID 31504961)
- HMGB1 protein affects the reaction [fullerene C60 results in increased positive regulation of cell migration], in RAW 264.7 Cells, A549 Cells (PMID 31504961)
- fullerene C60 results in increased positive regulation of macrophage migration, in RAW 264.7 Cells (PMID 31504961)
- HMGB1 protein affects the reaction [fullerene C60 results in increased positive regulation of macrophage migration], in RAW 264.7 Cells (PMID 31504961)
- fullerene C60 affects regulation of mitochondrial membrane potential, in Brain, Cell Line, Tumor (PMID 20620236)
